# H16_B1761 regulon

Organism: Ralstonia eutropha H16
Source: RegPrecise 3
Regulator type: Transcription factor
Size: 5 genes in 2 operons
Method: comparative genomics reconstruction; positions are relative to the first gene's start codon

Regulated operons:
Operon COG2814-COG4336-alhAB-alhC
  Site: TATTGTTCAACAATA at -191 (score 4.6)
  COG2814 (H16_B1760): Major facilitator family transporter
  COG4336 (H16_B1759): hypothetical protein possibly connected to lactam utilization and allophanate hydrolase
  alhAB (H16_B1758): Putative allophanate hydrolase 2, subunits 1 and 2 fusion (EC 3.5.1.54)
  alhC (H16_B1757): Urea carboxylase (EC 6.3.4.6)
Operon H16_B1761
  Sites: TATTGTTGAACAATA at -159 (score 4.6); TATTGTTCAACAAAG at -73 (score 4.2)
  H16_B1761: Transcriptional regulator, GntR family

Regulator family: GntR/Others
Regulator locus tag: H16_B1761
Regulog: H16_B1761 - Ralstonia
